Reaction: H2O + NADP+ + 5-(2'-Formylethyl)-4,6-dihydroxypicolinate <-> H+ + NADPH + 5-(2'-Carboxyethyl)-4,6-dihydroxypicolinate (SABIO-RK)